3,4,5-tri-O-(E)-caffeoylquinic acid
Mus musculus, Comparative Toxicogenomics Database, MeSH C500584

Effects on cell and tissue processes:
- 3,4,5-tri-O-(E)-caffeoylquinic acid results in decreased behavioral response to acetic acid induced pain, in Body Regions (PMID 15619576)
